A2-3-sialyllactose showing PDB numbering
Soluble klotho regulates TRPC6 calcium signaling via lipid rafts, independent of the FGFR-FGF23 pathway. Jon D. Wright, et al. FASEB J. 2019 Aug;33(8):9182-9193. PMC6662984, F1

Schematic diagram of α2-3-sialyllactose showing PDB numbering.

Candidate Homo sapiens genes, from OCR of the figure and alias matching: C6, C5, C4A
